# xylan degradation locus of uncultured bacterium (PUL0339)

Experimentally studied polysaccharide utilization locus (dbCAN-PUL).
Substrate: xylan
Direction: degradation
Organism: uncultured bacterium
Genome: LT674129, 20-37156
Loci: SIP56430.1-SIP56453.1
Evidence: fosmid library screen, enzyme activity assay, thin layer chromatography
PMID: 28091525
CAZyme families: GH16_3,GH20,GH3,GH97
Paper: A fibrolytic potential in the human ileum mucosal microbiota revealed by functional metagenomic. 28091525, Sci Rep. 2017 Jan 16;7:40248. doi: 10.1038/srep40248.

The digestion of dietary fibers is a major function of the human intestinal microbiota. So far this function has been attributed to the microorganisms inhabiting the colon, and many studies have focused on this distal part of the gastrointestinal tract using easily accessible fecal material. However, microbial fermentations, supported by the presence of short-chain fatty acids, are suspected to occur in the upper small intestine, particularly in the ileum. Using a fosmid library from the human ileal mucosa, we screened 20,000 clones for their activities against carboxymethylcellulose and xylans chosen as models of the major plant cell wall (PCW) polysaccharides from dietary fibres. Eleven positive clones revealed a broad range of CAZyme encoding genes from Bacteroides and Clostridiales species, as well as Polysaccharide Utilization Loci (PULs). The functional glycoside hydrolase genes were identified, and oligosaccharide break-down products examined from different polysaccharides including mixed-linkage beta-glucans. CAZymes and PULs were also examined for their prevalence in human gut microbiome. Several clusters of genes of low prevalence in fecal microbiome suggested they belong to unidentified strains rather specifically established upstream the colon, in the ileum. Thus, the ileal mucosa-associated microbiota encompasses the enzymatic potential for PCW polysaccharide degradation in the small intestine.

Genes in order:

SIP56430.1, 21-212 (+)
SIP56432.1, 2039-2410 (-)
SIP56433.1, 2750-2950 (+)
SIP56434.1, 2962-3366 (+)
SIP56443.1, 17019-18446 (-)
SIP56446.1, 23635-25956 (-)
SIP56451.1, 33276-33920 (-)
SIP56453.1, 36713-37156 (-): transcription factor, DBD-SUPERFAMILY + 0043669
SIP56431.1, 1161-1976 (-)
SIP56435.1, 3576-6047 (+)
SIP56436.1, 6154-7368 (+)
SIP56437.1, 7582-9738 (-): CAZyme, GH97
SIP56438.1, 9964-10359 (+): transporter, TC 1.A.43.1.13
Enolase, 10435-11715 (+)
SIP56440.1, 11811-14063 (-): CAZyme, GH3
SIP56441.1, 14107-15447 (-)
SIP56442.1, 15465-16955 (-): CAZyme, GH16
SIP56444.1, 18478-20049 (-)
SIP56445.1, 20070-23324 (-): transporter, TC 1.B.14.6.1
SIP56447.1, 26158-28347 (+)
SIP56448.1, 28691-29392 (+): transcription factor, DBD-SUPERFAMILY + 0038753
Beta-hexosaminidase, 29480-31924 (+): CAZyme, GH20
SIP56450.1, 32225-33172 (-): signal transduction protein, Pyr_redox_2
SIP56452.1, 33935-36427 (-): transporter, TC 3.A.12.1.1